Receptor: JAK1
Organism: Homo sapiens
Protein name: Tyrosine-protein kinase JAK1

Ligands in cell-cell communication lists:
TYK2 (Non-receptor tyrosine-protein kinase TYK2): listed by Cellinker (via LIANA)